Organism: Homo sapiens
Source: CORUM
Purification: anti tag coimmunoprecipitation
Reference: PMID 14999091

Subunits (3):
- RING1 (ring finger protein 1): E3 ubiquitin-protein ligase RING1
- RBPJ (recombination signal binding protein for immunoglobulin kappa J region): Recombining binding protein suppressor of hairless
- FHL1 (four and a half LIM domains 1): Four and a half LIM domains protein 1

Complex: RBP-Jkappa-RING1-KyoT2 complex
Overexpression of RING1 And KyoT2 inhibits transactivation of RBP-Jkappa by Notch.
Functions: DNA binding; protein binding; nucleus; Notch signaling pathway; negative regulation of DNA-templated transcription
